KBTBD11: innate immunity interactions
Curated in InnateDB. Organism: Homo sapiens.

KBTBD11 interacts with LYL1 (physical association; KBTBD11 dna). chromatin immunoprecipitation array, lymphocyte, chronic myeloid leukemia cell line, PMID 18160048